A KEGG ortholog group

[Functional classification]
KEGG Orthology (KO) > Brite Hierarchies > Protein families: genetic information processing > Ubiquitin system
Ubiquitin system > Ubiquitin ligases (E3) > Multi subunit type E3 > Cul2 complex > Target recognizing subunit

The ortholog described above: zinc finger SWIM domain-containing protein 8
KEGG ortholog K25207
Symbol: ZSWIM8

[Genes in model organisms]
Homo sapiens (human): ZSWIM8
Mus musculus (house mouse): Zswim8
Drosophila melanogaster (fruit fly): Dora
Caenorhabditis elegans (nematode): ebax-1
Rattus norvegicus (rat): Zswim8
Danio rerio (zebrafish): zswim8

[References]
Wang Z et al. The EBAX-type Cullin-RING E3 ligase and Hsp90 guard the protein quality of the SAX-3/Robo receptor in developing neurons. Neuron 79:903-16 (2013) PMID:24012004
